A biochemical reaction

[Equation]
7,8-Dihydroneopterin 2',3'-cyclic phosphate + H2O <=> 7,8-Dihydroneopterin 2'-phosphate

[Compounds]
H2O (C00001, H2O)
7,8-Dihydroneopterin 2'-phosphate (C20566, C9H14N5O7P)
7,8-Dihydroneopterin 2',3'-cyclic phosphate (C20567, C9H12N5O6P)

[Substrate-product pairs]
7,8-Dihydroneopterin 2'-phosphate / 7,8-Dihydroneopterin 2',3'-cyclic phosphate (RC03130)

[Pathways]
Folate biosynthesis (map00790)
Metabolic pathways (map01100)

The reaction described above: 7,8-dihydroneopterin 2',3'-cyclic phosphate 2'-phosphodiesterase
KEGG reaction R10345

[Enzymes]
7,8-dihydroneopterin 2',3'-cyclic phosphate phosphodiesterase (EC 3.1.4.56)

[Orthologs]
7,8-dihydroneopterin 2',3'-cyclic phosphate phosphodiesterase (mptB, K17487)

[Cross-references]
RHEA: 35806
